Caption: The Cryptococcus neoformans life cycle. There are three developmental pathways for C. neoformans cells. The first pathway, known as mating (A), begins when two haploid cells of opposite mating types fuse at 25°C. The haploid cells fuse and grow as filaments with distinct nuclei (dikaryons) and special clamp cells that are fused to the filaments. In response to unknown signals, the dikaryon produces a specialized sporulation structure known as a basidium. It is in the basidium that nuclear fusion and meiosis take place. Many rounds of duplication and mitosis lead to the production of haploid a and α spore products that extend in long chains from the basidial head. The second developmental pathway, known as diploid filamentation (B), occurs when cells of opposite mating types fuse and are maintained at 37°C. In this case, the haploid cells and their nuclei fuse to create a yeast-form, diploid cell that grows as a yeast at 37°C. In response to a decrease in temperature (25°C), this a/α diploid differentiates to form monokaryotic filaments with unfused clamp cells, basidia, and haploid a and α spores that are indistinguishable from those produced during mating. The third possible fate occurs in cells of the α mating type. This pathway is known as haploid fruiting (C) and occurs when α cells are grown under nutrient-limited, desiccating conditions. In this pathway, haploid α cells form monokaryotic filaments with unfused clamp cells, basidia, and haploid α spores. In each case, the resulting spores are competent to germinate and grow as vegetative haploid cells or initiate one of the three developmental pathways (A–C).
Paper: Cell identity and sexual development in Cryptococcus neoformans are controlled by the mating-type-specific homeodomain protein Sxi1α. Christina M. Hull, et al. Genes Dev. 2002 Dec 1;16(23):3046-3060. PMC187491, F1
Pathway figure: The Cryptococcus neoformans life cycle
